EC 4.1.1.49: phosphoenolpyruvate carboxykinase (ATP) (BRENDA) (part 1 of 4)
Reaction: ATP + oxaloacetate = ADP + phosphoenolpyruvate + CO2
Class: Lyases > Carbon-carbon lyases > Carboxy-lyases
Synonyms: ADP-linked PEP carboxykinase, ATP, oxaloacetate carboxy-lyase (transphosphorylating), ATP-dependent phosphoenolpyruvate carboxykinase, ATP-dependent phosphoenolpyruvate(PEP)carboxykinase, ATP-forming PEP-carboxykinase, ATP-oxaloacetate carboxylase (transphosporylating), ATP: oxaloacetate carboxy-lyase, ATP:oxaloacetate carboxy-lyase, ATP:oxaloacetate carboxylyase (transphosphorylating), Carboxykinase, phosphopyruvate (adenosine triphosphate), Glycosomal protein P60, OsPPCK1, OsPPCK3, PCK, PEP carboxykinase, PEP carboxylase, PEP carboxylase kinase, PEPC, PEPC kinase, PEPCK, PEPCK (ATP), PEPCK-ATP, PEPK, PfPEPCK, phosphoenolpyruvate carboxykinase, phosphoenolpyruvate carboxykinase ATP-dependent, phosphoenolpyruvate carboxykinase [ATP], Phosphoenolpyruvate carboxylase, Phosphoenolpyruvate carboxylase (ATP), phosphoenolpyruvate carboxylase kinase, phosphoenolpyruvate(PEP)carboxykinase (GTP/ATP:oxaloacetate carboxy-lyase (transphosphorylating)EC 4.1.1.32/49), phosphoenolpyruvic carboxykinase, Phosphoenolpyruvic carboxylase, phosphopyruvate carboxykinase, Phosphopyruvate carboxykinase (adenosine triphosphate), PPC, PPCK, Protein p60, yeast PEP carboxykinase
BRENDA pathways: C4 and CAM-carbon fixation; gluconeogenesis
KEGG pathways: Biosynthesis of secondary metabolites; Carbon fixation in photosynthetic organisms; Glycolysis / Gluconeogenesis; Microbial metabolism in diverse environments; Pyruvate metabolism
MetaCyc pathways: C4 photosynthetic carbon assimilation cycle, PEPCK type; anaerobic energy metabolism (invertebrates, cytosol); gluconeogenesis I; gluconeogenesis III; superpathway of glyoxylate cycle and fatty acid degradation

Protein in Saccharomyces cerevisiae: studied in [Cannata 1963a, Cannata 1963b, Cannata 1974, Cannata 1970, Tortora 1985, Malebran 1987, Ravanal 2003, Cristina Ravanal 2004, Bueno 2004, Yevenes 2006, Yevenes 2007, Bazaes 2007, Sepulveda 2010, Andrade 2010, Perez 2010]; yeast [Lea 2001, Encinas 2002]; PCK1 (P10963) [Perez 2008, Castillo 2008, Tobar 2008]
Natural substrates and products in Saccharomyces cerevisiae: ADP + phosphoenolpyruvate + CO2 -> ? (the enzyme is responsible for the CO2 fixation) [Cannata 1963a]; ATP + oxaloacetate <=> ADP + phosphoenolpyruvate + CO2 (gluconeogenesis and anaplerotic reactions) [Lea 2001]; ATP + oxaloacetate <=> ADP + phosphoenolpyruvate + CO2 [Encinas 2002, Ravanal 2003]
Substrates and products in Saccharomyces cerevisiae: ADP + phosphoenolpyruvate + CO2 -> ATP + oxaloacetate [Cannata 1963a, Cannata 1963b, Cannata 1974, Cannata 1970, Tortora 1985, Malebran 1987, Perez 2008]; catalyzes an exchange reaction between C14O2 and the beta-carboxyl group of oxaloacetate [Cannata 1963a]; ATP + oxaloacetate <=> ADP + phosphoenolpyruvate + CO2 [Lea 2001, Yevenes 2006, Yevenes 2007, Bazaes 2007, Sepulveda 2010, Andrade 2010]; ADP + phosphoenolpyruvate + CO2 -> ATP + oxaloacetate (Arg70 is important for catalytic efficiency of the enzyme and for binding of phosphoenolpyruvate) [Cristina Ravanal 2004]; ADP + phosphoenolpyruvate + CO2 <=> ATP + oxaloacetate [Yevenes 2006, Yevenes 2007, Castillo 2008, Tobar 2008, Andrade 2010, Perez 2010]; ADP + (E)-3-fluorophosphoenolpyruvate + CO2 -> ATP + 3-fluorooxaloacetate [Perez 2008]; ADP + (Z)-3-fluorophosphoenolpyruvate + CO2 -> ATP + 3-fluorooxaloacetate [Perez 2008]; ATP + oxaloacetate <=> ADP + phosphoenolpyruvate + CO2 (interacts also with GTP, EC 4.1.1.32) [Castillo 2008]; ATP + oxaloacetate -> ADP + phosphoenolpyruvate + CO2 [Perez 2010]; PEP carboxykinase utilizes 2'-dADP and 2'-dATP as substrates with kinetic and equilibrium dissociation constants very similar to those of ADP and ATP, respectively [Perez 2010]
Cofactors in Saccharomyces cerevisiae: ATP [Perez 2008, Castillo 2008, Sepulveda 2010, Andrade 2010, Perez 2010]; ADP (preference for ADP (or ATP) over other nucleotides) [Tobar 2008]; ATP (preference for ADP (or ATP) over other nucleotides) [Tobar 2008]
Metals and ions in Saccharomyces cerevisiae: Cd2+ (25% of the activation with Mn2+) [Cannata 1963b]; Co2+ (40% of the activation with Mn2+) [Cannata 1963b]; Mg2+ (34% of the activation with Mn2+) [Cannata 1963b]; Mn2+ (activation) [Cannata 1963b]; Zn2+ (61% of the activation with Mn2+) [Cannata 1963b]; Cd2+ (can fulfill the free divalent cation requirement) [Cannata 1974]; Mn2+ (can fulfill the free divalent cation requirement) [Cannata 1974]; enzyme contains at least two binding sites, related to cation requirement. One binding a cation-nucleotide complex, the true substrate, and the latter site greatly enhances the affinity of the former for the cation nucleotide substrate [Cannata 1974]; Mn2+ (absolute requirement) [Lea 2001]; Mn2+ [Encinas 2002, Yevenes 2007, Bazaes 2007, Tobar 2008]; Mn2+ (required) [Cristina Ravanal 2004]; Mn2+ (it is shown that Mn2+ affinity increases as the pH increases) [Yevenes 2006]; Mg2+ [Bazaes 2007, Tobar 2008]; Mn2+ (activated by Mn2+) [Sepulveda 2010]; Mg2+ (required for activity) [Andrade 2010]; Mn2+ (the enzyme possesses one binding site for Mn2+ per enzyme monomer) [Andrade 2010]; Mn2+ (required for activity) [Perez 2010]
Inhibitors (-) in Saccharomyces cerevisiae: (NH4)2SO4 (10 mM, slight) [Cannata 1963b]; azide [Cannata 1963b]; KCl (67 mM, slight) [Cannata 1963b]; mercuribenzoate (0.1 mM) [Cannata 1963b]; ATP (excess of ATP over MnCl2 is inhibitory) [Cannata 1974]; MnCl2 (excess ogf MnCl2 over ATP is inhibitory) [Cannata 1974]; 2,3-Butanedione (phosphoenolpyruvate, ADP and Mn2+, alone or in combination protect against inactivation) [Malebran 1987]; Phenylglyoxal (phosphoenolpyruvate, ADP and Mn2+, alone or in combination protect against inactivation. Modification of only two of the three to four reactive arginine residues per enzyme subunit is responsible for inactivation) [Malebran 1987]; D-fructose 1,6-bisphosphate [Lea 2001]; D-fructose 6-phosphate [Lea 2001]; dihydroxyacetone phosphate [Lea 2001]; Glycerate 3-phosphate [Lea 2001]; Mg2+ [Lea 2001]
KM in Saccharomyces cerevisiae: 5 mM for CO2 (CO2 in form of HCO3-) [Cannata 1963b]; 9.9 mM for CO2 [Cannata 1963b]; 0.01 mM for CO2 (pH 6.6, 30°C, mutant enzyme R70M) [Cristina Ravanal 2004]; 0.01 mM for CO2 (CO2 in form of HCO3-) [Cristina Ravanal 2004]; 0.018 mM for CO2 (pH 6.6, 30°C, wild-type enzyme) [Cristina Ravanal 2004]; 0.018 mM for CO2 (CO2 in form of HCO3-) [Cristina Ravanal 2004, Yevenes 2006]; 0.019 mM for CO2 (pH 6.6, 30°C, mutant enzyme R70Q) [Cristina Ravanal 2004]; 0.019 mM for CO2 (CO2 in form of HCO3-) [Cristina Ravanal 2004]; 0.025 mM for CO2 (pH 6.6, 30°C, mutant enzyme R70K) [Cristina Ravanal 2004]; 0.025 mM for CO2 (CO2 in form of HCO3-) [Cristina Ravanal 2004]; 0.034 mM for ADP (pH 6.6, 30°C, wild-type enzyme) [Cristina Ravanal 2004]; 0.058 mM for ADP (pH 6.6, 30°C, mutant enzyme R70K) [Cristina Ravanal 2004]; 0.063 mM for ADP (pH 6.6, 30°C, mutant enzyme R70Q) [Cristina Ravanal 2004]; 0.086 mM for ADP (pH 6.6, 30°C, mutant enzyme R70M) [Cristina Ravanal 2004]; 0.307 mM for phosphoenolpyruvate (pH 6.6, 30°C, wild-type enzyme) [Cristina Ravanal 2004]; 0.41 mM for phosphoenolpyruvate (pH 6.6, 30°C, mutant enzyme R70K) [Cristina Ravanal 2004]; 0.72 mM for phosphoenolpyruvate (pH 6.6, 30°C, mutant enzyme R70Q) [Cristina Ravanal 2004]; 0.73 mM for phosphoenolpyruvate (pH 6.6, 30°C, mutant enzyme R70M) [Cristina Ravanal 2004]; 0.01 mM for Mn2+ (kinetic parameter in the PEP formation direction) [Yevenes 2006]; 0.012 mM for Mn2+ (pH high (pH range:6-8.4), pH:12, PEP carboxylation direction) [Yevenes 2006]; 0.016 mM for ATP (F216Y: kinetic parameter in the PEP formation direction) [Yevenes 2006]; 0.016 mM for ATP (ATP in form of MnATP2-) [Yevenes 2006]; 0.018 mM for CO2 (kinetic parameter in the PEP carboxylation direction) [Yevenes 2006]; 0.023 mM for Mn2+ (kinetic parameter in the PEP carboxylation direction) [Yevenes 2006]; 0.024 mM for CO2 (F216Y: kinetic parameter in the PEP carboxylation direction) [Yevenes 2006]; 0.024 mM for CO2 (CO2 in form of HCO3-) [Yevenes 2006]; 0.034 mM for ADP (kinetic parameter in the PEP carboxylation direction) [Yevenes 2006]; 0.034 mM for ATP (kinetic parameter in the PEP formation direction) [Yevenes 2006]; 0.034 mM for ATP (ATP in form of MnATP2-) [Yevenes 2006]; 0.034 mM for ADP (ADP in form of MnADP-) [Yevenes 2006, Yevenes 2007, Castillo 2008]; 0.056 mM for Mn2+ (F216Y: kinetic parameter in the PEP carboxylation direction) [Yevenes 2006]; 0.066 mM for oxalacetate (kinetic parameter in the PEP formation direction) [Yevenes 2006]
KM in Saccharomyces cerevisiae: 0.123 mM for Mn2+ (pH low (pH range:6-8.4), PEP carboxylation direction) [Yevenes 2006]; 0.17 mM for ADP (F216Y: kinetic parameter in the PEP carboxylation direction) [Yevenes 2006]; 0.17 mM for ADP (ADP in form of MnADP-) [Yevenes 2006]; 0.307 mM for phosphoenolpyruvate (kinetic parameter in the PEP carboxylation direction) [Yevenes 2006]; 0.345 mM for Mn2+ (F216Y: kinetic parameter in the PEP formation direction) [Yevenes 2006]; 0.917 mM for phosphoenolpyruvate (F216Y: kinetic parameter in the PEP carboxylation direction) [Yevenes 2006]; 1.079 mM for oxalacetate (F216Y: kinetic parameter in the PEP formation direction) [Yevenes 2006]; 0.023 mM for Mn2+ [Yevenes 2007]; 0.063 mM for Mn2+ (mutant F216Y) [Yevenes 2007]; 0.075 mM for ADP (mutant F216Y) [Yevenes 2007]; 0.075 mM for ADP (ADP in form of MnADP-) [Yevenes 2007]; 0.307 mM for phosphoenolpyruvate [Yevenes 2007]; 0.323 mM for phosphoenolpyruvate (mutant F216Y) [Yevenes 2007]; 17 mM for CO2 (mutant F216Y) [Yevenes 2007]; 17 mM for CO2 (CO2 in form of HCO3-) [Yevenes 2007]; 18 mM for CO2 (CO2 in form of HCO3-) [Yevenes 2007, Castillo 2008]; 0.014 mM for oxaloacetate (condition: + 2 mM ADP /Vmax: 0.32 micromol/min/mg) [Bazaes 2007]; 0.36 mM for CO2 (condition: 0.1 mM Mn2+, 5 mM Mg2 /Vmax: 16 micromol/min/mg) [Bazaes 2007]; 0.43 mM for oxaloacetate (condition: no ADP /Vmax: 1.51 micromol/min/mg) [Bazaes 2007]; 3.1 mM for CO2 (condition: 4 mM Mn2+ /Vmax: 60 micromol/min/mg) [Bazaes 2007]; 0.0085 mM for (Z)-3-fluorophosphoenolpyruvate [Perez 2008]; 0.402 mM for phosphoenolpyruvate [Perez 2008]; MnATP2- as substrate, for S252A mutant Km above 3000 microM [Castillo 2008]; 0.026 mM for oxaloacetate (S252A mutant) [Castillo 2008]; 0.03 mM for oxaloacetate (wild-type) [Castillo 2008]; 0.034 mM for ADP (wild-type) [Castillo 2008]; 0.037 mM for phosphoenolpyruvate (for the pyruvate kinase-like activity of S252A mutant) [Castillo 2008]; 0.067 mM for ATP (wild-type) [Castillo 2008]; 0.067 mM for ATP (ATP in form of MnATP2-) [Castillo 2008]; 0.077 mM for ADP (for the pyruvate kinase-like activity of S252A mutant) [Castillo 2008]; 0.077 mM for ADP (ADP in form of MnADP-) [Castillo 2008]; 0.082 mM for phosphoenolpyruvate (S252A mutant) [Castillo 2008]; 0.122 mM for oxalacetate (for the oxaloacetate decarboxylase activity of wild-type) [Castillo 2008]; 0.132 mM for ADP (S252A mutant) [Castillo 2008]; 0.132 mM for ADP (ADP in form of MnADP-) [Castillo 2008]; 0.135 mM for phosphoenolpyruvate (for the pyruvate kinase-like activity of wild-type) [Castillo 2008]
KM in Saccharomyces cerevisiae: 0.151 mM for ADP (for the pyruvate kinase-like activity of wild-type) [Castillo 2008]; 0.151 mM for ADP (ADP in form of MnADP-) [Castillo 2008]; 0.307 mM for phosphoenolpyruvate (wild-type) [Castillo 2008]; 5.2 mM for oxalacetate (for the oxaloacetate decarboxylase activity of S252A mutant) [Castillo 2008]; 18 mM for CO2 (wild-type) [Castillo 2008]; 18 mM for CO2 (S252A mutant) [Castillo 2008]; 0.009 mM for CO2 (for wild-type) [Tobar 2008]; 0.009 mM for CO2 (CO2 in form of HCO3-) [Tobar 2008]; 0.0098 mM for CO2 (for R457M mutant) [Tobar 2008]; 0.0098 mM for CO2 (CO2 in form of HCO3-) [Tobar 2008]; 0.04 mM for ADP (for wild-type) [Tobar 2008]; 0.04 mM for ADP (ADP in form of MnADP-) [Tobar 2008]; 0.3 mM for phosphoenolpyruvate (for R457M mutant) [Tobar 2008]; 0.31 mM for phosphoenolpyruvate (for wild-type) [Tobar 2008]; 2.03 mM for ADP (for R457M mutant) [Tobar 2008]; 2.03 mM for ADP (ADP in form of MnADP-) [Tobar 2008]; 0.024 mM for oxaloacetate (mutant enzyme K213Q, in 100 mM MOPS buffer (pH 6.6), at 30°C) [Sepulveda 2010]; 0.068 mM for oxaloacetate (mutant enzyme K212M, in 100 mM MOPS buffer (pH 6.6), at 30°C) [Sepulveda 2010]; 0.13 mM for oxaloacetate (wild type enzyme, in 100 mM MOPS buffer (pH 6.6), at 30°C) [Sepulveda 2010]; 0.17 mM for phosphoenolpyruvate (mutant enzyme E284Q, in 100 mM MOPS buffer (pH 6.6), at 30°C) [Sepulveda 2010]; 0.185 mM for phosphoenolpyruvate (mutant enzyme E272Q, in 100 mM MOPS buffer (pH 6.6), at 30°C) [Sepulveda 2010]; 0.2 mM for oxaloacetate (mutant enzyme K212R, in 100 mM MOPS buffer (pH 6.6), at 30°C) [Sepulveda 2010]; 0.216 mM for phosphoenolpyruvate (mutant enzyme K212M, in 100 mM MOPS buffer (pH 6.6), at 30°C) [Sepulveda 2010]; 0.238 mM for oxaloacetate (mutant enzyme E272Q, in 100 mM MOPS buffer (pH 6.6), at 30°C) [Sepulveda 2010]; 0.307 mM for phosphoenolpyruvate (wild type enzyme, in 100 mM MOPS buffer (pH 6.6), at 30°C) [Sepulveda 2010, Perez 2010]; 0.32 mM for phosphoenolpyruvate (mutant enzyme K213Q, in 100 mM MOPS buffer (pH 6.6), at 30°C) [Sepulveda 2010]; 0.651 mM for phosphoenolpyruvate (mutant enzyme K212R, in 100 mM MOPS buffer (pH 6.6), at 30°C) [Sepulveda 2010]; 2 mM for oxaloacetate (Km above 2.0 mM, mutant enzyme E284Q, in 100 mM MOPS buffer (pH 6.6), at 30°C) [Sepulveda 2010]; 2-3 mM for CO2 (mutant enzyme K212M, in 100 mM MOPS buffer (pH 6.6), at 30°C) [Sepulveda 2010]; 9 mM for CO2 (mutant enzyme E272Q, in 100 mM MOPS buffer (pH 6.6), at 30°C) [Sepulveda 2010]; 11 mM for CO2 (mutant enzyme K213Q, in 100 mM MOPS buffer (pH 6.6), at 30°C) [Sepulveda 2010]
KM in Saccharomyces cerevisiae: 14 mM for CO2 (mutant enzyme E284Q, in 100 mM MOPS buffer (pH 6.6), at 30°C) [Sepulveda 2010]; 17 mM for CO2 (wild type enzyme, in 100 mM MOPS buffer (pH 6.6), at 30°C) [Sepulveda 2010]; 0.013 mM for ADP (mutant enzyme Y207L, in 100 mM MOPS buffer (pH 6.6), at 30°C) [Andrade 2010]; 0.016 mM for ADP (wild type enzyme, in 100 mM MOPS buffer (pH 6.6), at 30°C) [Andrade 2010]; 0.5 mM for phosphoenolpyruvate (mutant enzyme Y207L, in 100 mM MOPS buffer (pH 6.6), at 30°C) [Andrade 2010]; 2 mM for CO2 (wild type enzyme, in 100 mM MOPS buffer (pH 6.6), at 30°C) [Andrade 2010]; 3 mM for phosphoenolpyruvate (wild type enzyme, in 100 mM MOPS buffer (pH 6.6), at 30°C) [Andrade 2010]; 29 mM for CO2 (mutant enzyme Y207L, in 100 mM MOPS buffer (pH 6.6), at 30°C) [Andrade 2010]; 0.01 mM for ADP (mutant enzyme E299A, in 100 mM MOPS buffer (pH 6.6), at 30°C) [Perez 2010]; 0.026 mM for ATP (mutant enzyme E299A, in 100 mM MOPS buffer (pH 7.0), at 30°C) [Perez 2010]; 0.03 mM for ATP (wild type enzyme, in 100 mM MOPS buffer (pH 7.0), at 30°C) [Perez 2010]; 0.034 mM for ADP (wild type enzyme, in 100 mM MOPS buffer (pH 6.6), at 30°C) [Perez 2010]; 0.051 mM for oxaloacetate (mutant enzyme L460A, in 100 mM MOPS buffer (pH 7.0), at 30°C) [Perez 2010]; 0.066 mM for oxaloacetate (wild type enzyme, in 100 mM MOPS buffer (pH 7.0), at 30°C) [Perez 2010]; 0.099 mM for ADP (mutant enzyme L460A, in 100 mM MOPS buffer (pH 6.6), at 30°C) [Perez 2010]; 0.104 mM for phosphoenolpyruvate (mutant enzyme L460A, in 100 mM MOPS buffer (pH 6.6), at 30°C) [Perez 2010]; 0.108 mM for phosphoenolpyruvate (mutant enzyme E299A, in 100 mM MOPS buffer (pH 6.6), at 30°C) [Perez 2010]; 0.13 mM for oxaloacetate (mutant enzyme E299A, in 100 mM MOPS buffer (pH 7.0), at 30°C) [Perez 2010]; 0.204 mM for ATP (mutant enzyme L460A, in 100 mM MOPS buffer (pH 7.0), at 30°C) [Perez 2010]; 14 mM for CO2 (mutant enzyme L460A, in 100 mM MOPS buffer (pH 6.6), at 30°C) [Perez 2010]; 18 mM for CO2 (wild type enzyme, in 100 mM MOPS buffer (pH 6.6), at 30°C) [Perez 2010]; 47 mM for CO2 (mutant enzyme E299A, in 100 mM MOPS buffer (pH 6.6), at 30°C) [Perez 2010]
kcat in Saccharomyces cerevisiae: 1.1 s-1 for (Z)-3-fluorophosphoenolpyruvate [Perez 2008]; 53 s-1 for phosphoenolpyruvate [Perez 2008]; kcat for oxalacetate as a substrate is above 19 1/s for S252A mutant in the phosphoenolpyruvate formation direction [Castillo 2008]; 0.2 s-1 for phosphoenolpyruvate (for the pyruvate kinase-like activity of S252A mutant) [Castillo 2008]; 0.32 s-1 for oxalacetate (for the oxaloacetate decarboxylase activity of wild-type) [Castillo 2008]; 0.5 s-1 for phosphoenolpyruvate (S252A mutant, apparent kinetic parameters for S252A mutant in the phosphoenolpyruvate carboxylation direction) [Castillo 2008]; 0.8 s-1 for phosphoenolpyruvate (for the pyruvate kinase-like activity of wild-type) [Castillo 2008]; 1 s-1 for oxalacetate (for the oxaloacetate decarboxylase activity of S252A mutant) [Castillo 2008]; 62 s-1 for phosphoenolpyruvate (wild-type, apparent kinetic parameters for wild-type in the phosphoenolpyruvate carboxylation direction) [Castillo 2008]; 65 s-1 for oxalacetate (wild-type, apparent kinetic parameters for wild-type in the phosphoenolpyruvate formation direction) [Castillo 2008]; 3-6 s-1 for phosphoenolpyruvate (for wild-type) [Tobar 2008]; 13 s-1 for phosphoenolpyruvate (for R457M mutant) [Tobar 2008]; 0.014 s-1 for phosphoenolpyruvate (mutant enzyme K212R, in 100 mM MOPS buffer (pH 6.6), at 30°C) [Sepulveda 2010]; 0.07 s-1 for phosphoenolpyruvate (mutant enzyme E284Q, in 100 mM MOPS buffer (pH 6.6), at 30°C) [Sepulveda 2010]; 0.08 s-1 for oxaloacetate (Km above 2.0 mM, mutant enzyme E284Q, in 100 mM MOPS buffer (pH 6.6), at 30°C) [Sepulveda 2010]; 0.08 s-1 for oxaloacetate (mutant enzyme E272Q, in 100 mM MOPS buffer (pH 6.6), at 30°C) [Sepulveda 2010]; 0.11 s-1 for oxaloacetate (mutant enzyme K212R, in 100 mM MOPS buffer (pH 6.6), at 30°C) [Sepulveda 2010]; 0.13 s-1 for phosphoenolpyruvate (mutant enzyme K212M, in 100 mM MOPS buffer (pH 6.6), at 30°C) [Sepulveda 2010]; 0.28 s-1 for oxaloacetate (wild type enzyme, in 100 mM MOPS buffer (pH 6.6), at 30°C) [Sepulveda 2010]; 0.58 s-1 for oxaloacetate (mutant enzyme K213Q, in 100 mM MOPS buffer (pH 6.6), at 30°C) [Sepulveda 2010]; 0.85 s-1 for oxaloacetate (mutant enzyme K212M, in 100 mM MOPS buffer (pH 6.6), at 30°C) [Sepulveda 2010]; 5.1 s-1 for phosphoenolpyruvate (mutant enzyme K213Q, in 100 mM MOPS buffer (pH 6.6), at 30°C) [Sepulveda 2010]; 19 s-1 for phosphoenolpyruvate (mutant enzyme E272Q, in 100 mM MOPS buffer (pH 6.6), at 30°C) [Sepulveda 2010]; 63 s-1 for phosphoenolpyruvate (wild type enzyme, in 100 mM MOPS buffer (pH 6.6), at 30°C) [Sepulveda 2010]
kcat in Saccharomyces cerevisiae: 3-6 s-1 for ATP (mutant enzyme L460A, in 100 mM MOPS buffer (pH 7.0), at 30°C) [Perez 2010]; 13 s-1 for ADP (mutant enzyme L460A, in 100 mM MOPS buffer (pH 6.6), at 30°C) [Perez 2010]; 18 s-1 for ADP (mutant enzyme E299A, in 100 mM MOPS buffer (pH 6.6), at 30°C) [Perez 2010]; 32 s-1 for ATP (mutant enzyme E299A, in 100 mM MOPS buffer (pH 7.0), at 30°C) [Perez 2010]; 38 s-1 for ATP (wild type enzyme, in 100 mM MOPS buffer (pH 7.0), at 30°C) [Perez 2010]; 62 s-1 for ADP (wild type enzyme, in 100 mM MOPS buffer (pH 6.6), at 30°C) [Perez 2010]
kcat/KM in Saccharomyces cerevisiae: 130 mM-1 s-1 for ADP (mutant enzyme L460A, in 100 mM MOPS buffer (pH 6.6), at 30°C) [Perez 2010]; 180 mM-1 s-1 for ATP (mutant enzyme L460A, in 100 mM MOPS buffer (pH 7.0), at 30°C) [Perez 2010]; 1200 mM-1 s-1 for ATP (mutant enzyme E299A, in 100 mM MOPS buffer (pH 7.0), at 30°C) [Perez 2010]; 1300 mM-1 s-1 for ATP (wild type enzyme, in 100 mM MOPS buffer (pH 7.0), at 30°C) [Perez 2010]; 1800 mM-1 s-1 for ADP (mutant enzyme E299A, in 100 mM MOPS buffer (pH 6.6), at 30°C) [Perez 2010]; 1800 mM-1 s-1 for ADP (wild type enzyme, in 100 mM MOPS buffer (pH 6.6), at 30°C) [Perez 2010]
Specific activity in Saccharomyces cerevisiae: methods of enzyme assay [Cannata 1963a]
Localisation in Saccharomyces cerevisiae: cytosol [Lea 2001]
Variants in Saccharomyces cerevisiae: R70K (1.7fold increase in KM-value for ADP, 1.3fold increase in KM-value for phosphoenolpyruvate, 1.4fold increase in KM-value for HCO3-) [Cristina Ravanal 2004]; R70M (2.5fold increase in KM-value for ADP, 2.4fold increase in KM-value for phosphoenolpyruvate, 1.8fold decrease in KM-value for HCO3-) [Cristina Ravanal 2004]; R70Q (1.9fold increase in KM-value for ADP, 2.3fold increase in KM-value for phosphoenolpyruvate, 1.1fold increase in KM-value for HCO3-) [Cristina Ravanal 2004]; H233Q (mutation leads to less polar environment for the phosphoryridoxyl group, decreased binding affinity of phosphoenolpyruvate) [Bueno 2004]; K214R (mutation leads to less polar environment for the phosphoryridoxyl group, decreased binding affinity of phosphoenolpyruvate) [Bueno 2004]; F216Y (kinetic parameter in the PEP carboxylation direction: Km: 0.170 mM (MnADP-), 0.917 mM (phosphoenolpyruvate), 0.056 mM (Mn2+), 0.024 mM (HCO3-)) [Yevenes 2006]; F216Y (kinetic parameter in the PEP formation direction: Km: 0.016 mM (MnATP2-), 1.079 mM (oxalacetate), 0.345 mM (Mn2+)) [Yevenes 2006]; F216Y (mutation Phe216Tyr shows that the introduction of a hydroxyl group in the lateral chain of the residue produces a substantial loss in the enzyme affinity for Mn2+, suggesting an increase of the pKa of Lys213) [Yevenes 2006]; F216Y (pH: 6.5: Km: 0.073 mM (Mn2+), pH: 8.1: Km: 0.035 mM) [Yevenes 2006]; F216Y (Km: 0.075 (MnADP-), 0.323 (phosphoenolpyruvate), 17 (HCO3-), 0.063 (Mn2+). Mutation Phe216Tyr shows that the introduction of a hydroxyl group in the lateral chain of the residue produces a substantial loss in the enzyme affinity for Mn2+, suggesting an increase of the pKa of Lys213) [Yevenes 2007]; S252A (side directed mutagenesis) [Castillo 2008]; R457M (site directed mutagenesis) [Tobar 2008]; E272Q (the mutation increases the activation constant for Mn2+ in the main reaction of the enzyme 11fold) [Sepulveda 2010]; E284Q (the mutation increases the activation constant for Mn2+ in the main reaction of the enzyme 69fold, the mutation changes the nucleotide-independent oxalacetate decarboxylase activity of PEP carboxykinase into an ADP-requiring activity) [Sepulveda 2010]; K212M (the mutation increases the activation constant for Mn2+ in the main reaction of the enzyme 17fold, the mutation changes the nucleotide-independent oxalacetate decarboxylase activity of PEP carboxykinase into an ADP-requiring activity) [Sepulveda 2010]; K212R (the mutation does not affect the Mn2+ affinity of the enzyme) [Sepulveda 2010]
Variants in Saccharomyces cerevisiae: K213Q (the mutation increases the activation constant for Mn2+ in the main reaction of the enzyme 107fold, the mutation changes the nucleotide-independent oxalacetate decarboxylase activity of PEP carboxykinase into an ADP-requiring activity) [Sepulveda 2010]; E299A (the mutation has no effect on catalytic efficiency) [Perez 2010]; L460A (the mutation decreases the catalytic efficiency to about 14% of the wild type value as a consequence of the 7fold increase in the Km (ATP-Mn2-). The mutation decreases the catalytic efficiency to about 7% of the wild type value as a consequence of the 3fold increase in Km (ADP-Mn-) and the reduction in kcat) [Perez 2010]
Subunits in Saccharomyces cerevisiae: tetramer (4 * 61000) [Encinas 2002]; homotetramer [Ravanal 2003]; tetramer [Tobar 2008]; homotetramer (4 * 61000, calculated from amino acid sequence) [Perez 2010]
Molecular weight in Saccharomyces cerevisiae: 252000 Da (gel filtration, calculation from sedimentation and diffusion data) [Cannata 1970]; 61000 Da (4 * 61000) [Encinas 2002]; 60980 Da (gel filtration) [Yevenes 2007]; 251000 Da (calculated) [Tobar 2008]; 251000 Da (Superose-12 gel filtration) [Andrade 2010]; 61000 Da (4 * 61000, calculated from amino acid sequence) [Perez 2010]; 284000 Da (gel filtration) [Perez 2010]
pH optimum in Saccharomyces cerevisiae: 5.4 (carboxylation) [Cannata 1963a]; 6.1 (exchange reaction between 14CO2 and the beta-carboxyl group of oxaloacetate) [Cannata 1963a]; 6.5 (oxaloacetate formation) [Cannata 1974]; 8.3 (phosphoenolpyruvate formation) [Cannata 1974]; 6.6 (assay in the pyruvate kinase-like reaction) [Yevenes 2006]; 6.9 (assay in the carboxylation direction) [Yevenes 2006]; 7 (assay in the PEP formation direction) [Yevenes 2006]; 6.9 (assay at) [Yevenes 2007]
pH range in Saccharomyces cerevisiae: 5.3-7.5 (pH 5.3: about 30% of maximal activity, pH 7.5: about 25% of maximal activity, oxaloacetate formation) [Cannata 1974]; 6.3-9.3 (pH 6.3: about 35% of maximal activity, pH 9.3: about 30% of maximal activity, phosphoenolpyruvate formation) [Cannata 1974]; it is shown that Mn2+ affinity increases as the pH increases [Yevenes 2006]
Temperature optimum in Saccharomyces cerevisiae: 30 °C (assay at) [Yevenes 2006, Yevenes 2007]
Thermal stability in Saccharomyces cerevisiae: 20-56 °C (in presence of phosphoenolpyruvate and MnCl2, 50% loss of enzyme activity at 55.5°C) [Ravanal 2003]
Cloning in Saccharomyces cerevisiae: cloned in Escherichia coli and in in the PEP carboxykinase-deficient Saccharomyces cerevisiae-strain PUK-3B [Yevenes 2006, Yevenes 2007]; mutant plasmid is transformed into the phosphoenolpyruvate carboxykinase-deficient yeast strain PUK-3B (MATalpha pck ura3) [Castillo 2008]; transformed into the PEP carboxykinase-deficient yeast strain PUK-3B (MATalpha pck ura3) [Tobar 2008]; mutant enzyme Y207L is expressed in the PEP carboxykinase-deficient Saccharomyces cerevisiae strain PUK-3B [Andrade 2010]; expressed in the PEP carboxykinase-deficient Saccharomyces cerevisiae strain PUK-3B [Perez 2010]
Purification in Saccharomyces cerevisiae: mutant phosphoenolpyruvate carboxykinase [Castillo 2008]; SDS-PAGE [Tobar 2008]
Application in Saccharomyces cerevisiae: analysis (bicarbonate assay) [Tortora 1985]
Names used in Saccharomyces cerevisiae: PEPCK [Lea 2001, Sepulveda 2010, Perez 2010]; phosphoenolpyruvate carboxykinase [Lea 2001, Encinas 2002, Ravanal 2003, Yevenes 2006, Yevenes 2007, Bazaes 2007, Perez 2008, Castillo 2008, Tobar 2008, Sepulveda 2010]; ATP-dependent phosphoenolpyruvate carboxykinase [Encinas 2002]; PEP carboxykinase [Encinas 2002, Yevenes 2006, Yevenes 2007, Bazaes 2007, Perez 2008, Castillo 2008, Tobar 2008, Sepulveda 2010, Andrade 2010, Perez 2010]; yeast PEP carboxykinase [Encinas 2002]; ATP-dependent phosphoenolpyruvate(PEP)carboxykinase [Ravanal 2003]; phosphoenolpyruvate(PEP)carboxykinase (GTP/ATP:oxaloacetate carboxy-lyase (transphosphorylating)EC 4.1.1.32/49) [Ravanal 2003]; ATP:oxaloacetate carboxy-lyase (transphosphorylating, interacts also with GTP, EC 4.1.1.32) [Castillo 2008]; ATP: oxaloacetate carboxy-lyase [Tobar 2008]; ATP, oxaloacetate carboxy-lyase (transphosphorylating) [Andrade 2010, Perez 2010]

References:
[Cannata 1963a] Cannata, J.J.B.; Stoppani, A.O.M. Phosphopyruvate carboxylase from baker's yeast. I. Isolation, purification, and characterization (1963), J. Biol. Chem., 238, 1196-1207.
[Cannata 1963b] Cannata, J.J.B.; Stoppani, A.O.M. Phosphopyruvate carboxylase from baker' yeast. II. Properties of enzyme (1963), J. Biol. Chem., 238, 1208-1212.
[Cannata 1974] Cannata, J.J.B.; de Flombaum, M.A.C. Phosphopyruvate carboxykinase from baker' yeast. Kinetics of phosphoenolpyruvate formation (1974), J. Biol. Chem., 249, 3356-3365.
[Cannata 1970] Cannata, J.J.B. Phosphoenolpyruvate carboxykinase from baker's yeast. Isolation of the enzyme and study of its physical properties (1970), J. Biol. Chem., 245, 792-798.
[Tortora 1985] Tortora, P.; Hanozet, G.M.; Guerritore, A. Purification of phosphoenolpyruvate carboxykinase from Saccharomyces cerevisiae and its use for bicarbonate assay (1985), Anal. Biochem., 144, 179-185.
[Malebran 1987] Malebran, L.P.; Cardemil, E. The presence of functional arginine residues in phosphoenolpyruvate carboxykinase from Saccharomyces cerevisiae (1987), Biochim. Biophys. Acta, 915, 385-392.
[Lea 2001] Lea, P.J.; Chen, Z.H.; Leegood, R.C.; Walker, R.P. Does phosphoenolpyruvate carboxykinase have a role in both amino acid and carbohydrate metabolism? (2001), Amino Acids, 20, 225-241.
[Encinas 2002] Encinas, M.V.; Gonzalez-Nilo, F.D.; Andreu, J.M.; Alfonso, C.; Cardemil, E. Urea-induced unfolding studies of free- and ligand-bound tetrameric ATP-dependent Saccharomyces cerevisiae phosphoenolpyruvate carboxykinase. Influence of quaternary structure on protein conformational stability (2002), Int. J. Biochem. Cell Biol., 34, 645-656.
[Ravanal 2003] Ravanal, M.C.; Goldie, H.; Cardemil, E. Thermal stability of phosphoenolpyruvate carboxykinases from Escherichia coli, Trypanosoma brucei, and Saccharomyces cerevisiae (2003), J. Protein Chem., 22, 311-315.
[Cristina Ravanal 2004] Cristina Ravanal, M.; Flores, M.; Perez, E.; Aroca, F.; Cardemil, E. Saccharomyces cerevisiae phosphoenolpyruvate carboxykinase: relevance of arginine 70 for catalysis (2004), Biochimie, 86, 357-362.
[Bueno 2004] Bueno, C.; Gonzalez-Nilo, F.D.; Victoria Encinas, M.; Cardemil, E. Substrate binding to fluorescent labeled wild type, Lys213Arg, and HIS233Gln Saccharomyces cerevisiae phosphoenolpyruvate carboxykinases (2004), Int. J. Biochem. Cell Biol., 36, 861-869.
[Yevenes 2006] Yevenes, A.; Espinoza, R.; Rivas-Pardo, J.A.; Villarreal, J.M.; Gonzalez-Nilo, F.D.; Cardemil, E. Site-directed mutagenesis study of the microenvironment characteristics of Lys213 of Saccharomyces cerevisiae phosphoenolpyruvate carboxykinase (2006), Biochimie, 88, 663-672.
[Yevenes 2007] Yevenes, A.; Gonzalez-Nilo, F.D.; Cardemil, E. Relevance of phenylalanine 216 in the affinity of Saccharomyces cerevisiae phosphoenolpyruvate carboxykinase for Mn(II) (2007), Protein J., 26, 135-141.
[Bazaes 2007] Bazaes, S.; Toncio, M.; Laivenieks, M.; Zeikus, J.G.; Cardemil, E. Comparative kinetic effects of Mn (II), Mg (II) and the ATP/ADP ratio on phosphoenolpyruvate carboxykinases from Anaerobiospirillum succiniciproducens and Saccharomyces cerevisiae (2007), Protein J., 26, 265-269.
[Perez 2008] Perez, E.; Espinoza, R.; Laiveniekcs, M.; Cardemil, E. Stereochemistry of the carboxylation reaction catalyzed by the ATP-dependent phosphoenolpyruvate carboxykinases from Saccharomyces cerevisiae and Anaerobiospirillum succiniciproducens (2008), Biochimie, 90, 1685-1692.
[Castillo 2008] Castillo, D.; Sepulveda, C.; Cardemil, E.; Jabalquinto, A.M. Functional evaluation of serine 252 of Saccharomyces cerevisiae phosphoenolpyruvate carboxykinase (2008), Biochimie, 91, 295-299.
[Tobar 2008] Tobar, I.; Gonzalez-Nilo, F.D.; Jabalquinto, A.M.; Cardemil, E. Relevance of Arg457 for the nucleotide affinity of Saccharomyces cerevisiae phosphoenolpyruvate carboxykinase (2008), Int. J. Biochem. Cell Biol., 40, 1883-1889.
[Sepulveda 2010] Sepulveda, C.; Poch, A.; Espinoza, R.; Cardemil, E. Electrostatic interactions play a significant role in the affinity of Saccharomyces cerevisiae phosphoenolpyruvate carboxykinase for Mn2+ (2010), Biochimie, 92, 814-819.
[Andrade 2010] Andrade, C.; Sepulveda, C.; Cardemil, E.; Jabalquinto, A.M. The role of tyrosine 207 in the reaction catalyzed by Saccharomyces cerevisiae phosphoenolpyruvate carboxykinase (2010), Biol. Res., 43, 191-195.
[Perez 2010] Perez, E.; Cardemil, E. Saccharomyces cerevisiae phosphoenolpyruvate carboxykinase: the relevance of Glu299 and Leu460 for nucleotide binding (2010), Protein J., 29, 299-305.